adenosine 3'-phosphate-5'-phosphate
Salmo salar, Comparative Toxicogenomics Database, MeSH C010840

Effects on cell and tissue processes:
- [Dichlorodiphenyl Dichloroethylene affects regulation of nucleotide metabolic process] which results in increased abundance of adenosine 3'-phosphate-5'-phosphate, in Hepatocytes, Cells, Cultured (PMID 29148584)
